# contactin associated protein 1
KEGG ortholog K07379
Symbol: CNTNAP1

Pathways:
- Cell adhesion molecules (map04514)
- IgSF CAM signaling (map04517)

Diseases:
- Lethal congenital contractural syndrome (H00865)
- Congenital hypomyelinating neuropathy (H02357)

Functional classification:
- KEGG Orthology (KO) > Brite Hierarchies > Protein families: signaling and cellular processes > Domain-containing proteins not elsewhere classified
- Domain-containing proteins not elsewhere classified > Laminin domain-containing proteins > Laminin G domain-containing proteins

Genes in model organisms:
- Homo sapiens (human): CNTNAP1
- Mus musculus (house mouse): Cntnap1
- Rattus norvegicus (rat): Cntnap1
- Danio rerio (zebrafish): cntnap1

References:
- Peles E et al. Identification of a novel contactin-associated transmembrane receptor with multiple domains implicated in protein-protein interactions. EMBO J 16:978-88 (1997) PMID:9118959
